Pathway figure: The vascular endothelial sodium channel activation in the genesis of pathologically increased cardiovascular stiffness
Paper: Role of the vascular endothelial sodium channel activation in the genesis of pathologically increased cardiovascular stiffness. Michael A Hill, et al. Cardiovasc Res. 2022 Jan;118(1):130-140. PMC8752352, F1

Caption: Schematic diagram illustrating an overview of the hypothesized pathway by which western diet/INS resistance together with enhanced ALDO and INS-mediated signalling promotes abnormally increased vascular stiffness (left panel). Both INS receptor (IR) and MR activation are proposed to mediate stiffening through mTOR and SGK-1-dependent mechanisms that lead to both increased Na+ channel (EnNaC) expression and activity. As described in the text, EnNaC activity is increased through decreased ubiquination and internalization. The right-hand panel contrasts at the EC level the ‘normal’ EC cortical flexibility (upper) to the situation where the cell cortex is ‘stiffened’ leading to impaired eNOS activity and decreased NO bioavailability (lower panel). Specifically, enhanced Na+ entry occurs as a result of enhanced EnNaC activity. Increased Na+ influx promotes polymerization of the cortical actin cytoskeleton leading to decreased eNOS activation and diminished production of NO. As further described in the text decreased NO bioavailability leads to increased vascular fibrosis and stiffening.
